Glycine biosynthesis in Staphylococcus epidermidis (strain ATCC 12228 / FDA PCI 1200)

Class: Amino-acid biosynthesis

Sub-pathway: glycine from L-serine
Step 1 of 1: Serine hydroxymethyltransferase, gene glyA (SE_1710), UniProt Q8CRN3, EC 2.1.2.1
  (6R)-5,10-methylene-5,6,7,8-tetrahydrofolate + glycine + H2O = (6S)-5,6,7,8-tetrahydrofolate + L-serine [RHEA:15481]
  Cofactors: pyridoxal 5'-phosphate
  Location: Cytoplasm
  Function: Catalyzes the reversible interconversion of serine and glycine with tetrahydrofolate (THF) serving as the one-carbon carrier. This reaction serves as the major source of one-carbon groups required for the biosynthesis of purines, thymidylate, methionine, and other important biomolecules. Also exhibits THF-independent aldolase activity toward beta-hydroxyamino acids, producing glycine and aldehydes, via a retro-aldol mechanism.
  Evidence for the pathway: by sequence model
